Olfr52 (MGI:MGI:1333748)
Organism: Mus musculus
Type: Gene Ontology causal activity model

Annotated activities:
- Or8u8 acts causally upstream of or within G protein-coupled receptor signaling pathway [sequence alignment: PMID 14611657]
- Or8u8 acts causally upstream of or within sensory perception of smell [sequence alignment: PMID 14611657]
- Or8u8 has olfactory receptor activity [sequence alignment: PMID 14611657]
Other statements:
- Or8u8 (located in membrane) [sequence alignment: PMID 14611657]